MNXR207303: reaction in the MetaNetX namespace

Reaction: prostaglandin-d3 (MNXM1560468) [side 1] = prostaglandin-d3 (MNXM1560468) [side 2]
Mass and charge balanced. Transport between compartments.

The same reaction in each source database:
- VMH r2362: prostaglandin-d3 [extracellular] => prostaglandin-d3 [cytosol]
